Kinetic measurements of one enzymatic reaction
Homo sapiens: prostaglandin-I synthase (EC 5.3.99.4), PTGIS (Q16647). Source: Characterization of heme environment and mechanism of peroxide bond cleavage in human prostacyclin synthase (PMID 16406803).
  - forward direction; tissue aorta

Reaction: Imidazole + PGIS <-> Enzyme-ligand complex (SABIO-RK)